Candidate Homo sapiens genes, from OCR of the figure and alias matching: SMAD4, SMAD3, SOX4, KLF5, CDH1
Candidate Mus musculus genes, from OCR of the figure and alias matching: ras, Smad4, Smad3, Sox4, Klf5, Smad2, Cdh1

Caption: a. In mouse skin and mucosal epithelia, loss of TGF-β receptor signaling leads to hyperplasia, whereas gain of oncogenic HRAS mutations leads to TGF-β-associated apoptosis. Loss of TGF-β signaling in a HRAS-mutant background leads to the emergence of tumors. Thus, TGF-β enforces homeostasis in the wild type background, and tumor suppression in a RAS-mutant background.b. The switch of TGF-β from a signal for lineage maintenance and homeostasis to a signal for apoptosis that cancer cells must disable, as observed in pancreatic epithelial progenitors. In normal progenitors TGF-β signaling through SMAD2/3 with SMAD4 activates the expression of CDK inhibitors, SOX4, and other genes. CDK inhibitors tone down cell proliferation, whereas SOX4 associates with KLF5 to co-occupy the genome and enforce epithelial progenitor identity. Stimulation of SOX4 expression requires SMAD2/3 but not SMAD4. In premalignant pancreatic progenitors harboring oncogenic KRAS mutations, a hyperactive ERK MAPK pathway enables SMAD2/3:SMAD4 to strongly induce the expression of the EMT master regulator SNAIL. SNAIL represses KLF5 expression. In the absence of KLF5, SOX4 induces pro-apoptotic genes BIM and BMF for elimination of the cell. Nearly one half of human pancreatic ductal adenocarcinomas (PDA) progress through this bottleneck by selecting for clones that harbor SMAD4 inactivating mutations. Loss of SMAD4 does still allows TGF-β to support SOX4 expression and the SOX4:KLF5 mediated pancreatic progenitor state. The other half of PDA tumors progress with a functionally intact TGF-β signaling system but accumulate unknown alterations that prevent the pathway from triggering apoptosis.
Paper: Contextual Determinants of TGF-β Action in Development, Immunity and Cancer. Charles J. David, et al. Nat Rev Mol Cell Biol. ;19(7):419-435. PMC7457231, F5
Pathway figure: Determinants of TGFB tumor suppression and its subversion in cancer
